MNXR172830: ribosyldihydronicotinamide dehydrogenase (quinone)

Reaction: Reduced 3-(4,5-Dimethylthiazolyl)-2,5-diphenyltetrazolium bromide (MNXM1099750) + beta-nicotinamide D-riboside (MNXM1101283) = 3-(4,5-Dimethylthiazolyl)-2,5-diphenyltetrazolium bromide (MNXM1099751) + 1-(beta-D-ribofuranosyl)-1,4-dihydronicotinamide (MNXM6592)
Not balanced or not checked.
Compounds:
- Reduced 3-(4,5-Dimethylthiazolyl)-2,5-diphenyltetrazolium bromide (MNXM1099750; sabiorkM:30242)
- beta-nicotinamide D-riboside (MNXM1101283; chebi:15927), C11H15N2O5, charge 1, SMILES NC(=O)C1=C[N+]([C@@H]2O[C@H](CO)[C@@H](O)[C@H]2O)=CC=C1
- 3-(4,5-Dimethylthiazolyl)-2,5-diphenyltetrazolium bromide (MNXM1099751; sabiorkM:30243)
- 1-(beta-D-ribofuranosyl)-1,4-dihydronicotinamide (MNXM6592; chebi:55458), C11H16N2O5, charge 0, SMILES NC(=O)C1=CN([C@@H]2O[C@H](CO)[C@@H](O)[C@H]2O)C=CC1
EC numbers: 1.10.5.1 (ribosyldihydronicotinamide dehydrogenase (quinone))

The same reaction in each source database:
- SABIO-RK 15045: 1-(beta-D-Ribofuranosyl)-1,4-dihydronicotinamide + 3-(4,5-Dimethylthiazolyl)-2,5-diphenyltetrazolium bromide = N-Ribosylnicotinamide + Reduced 3-(4,5-Dimethylthiazolyl)-2,5-diphenyltetrazolium bromide
